Pathway figure: Pathway for aerobic glycerol metabolism
Paper: Transcriptome Changes of Escherichia coli, Enterococcus faecalis, and Escherichia coli O157:H7 Laboratory Strains in Response to Photo-Degraded DOM. Adelumola Oladeinde, et al. Front Microbiol. 2018;9:882. PMC5953345, F8
Possible Homo sapiens genes, matched automatically to the figure's text: WDTC1, TCF23

Caption: Pathway for aerobic glycerol metabolism. Modified from Ramsey et al. ().
